Type: protein
Organism: Homo sapiens

Curated causal relations that act on it:
CAK complex (complex: CDK7, CCNH, MNAT1) up-regulates the activity of [this protein] by phosphorylation at Thr893 (SEESRPYtNKVITLW).
  Evidence (PMID 24662513): Although [this protein]/CycK kinase complex lacking T-loop phosphorylation showed some basal activity towards a CTD substrate prephosphorylated at position Ser7, its activity was significantly increased upon coexpression with the CAK from S. cerevisiae (Supplementary Fig. 9a). Mutation of T893 to E to mimic phosphorylation showed no effect on basal kinase activity. Quantitative phosphorylation of a single residue occurred upon coexpression with Cak1, as determined by ESI mass spectrometry (Supplementary Fig. 9b).

CDK7 (Cyclin-dependent kinase 7) up-regulates the activity of [this protein] by phosphorylation at Thr893 (SEESRPYtNKVITLW).
  Evidence (PMID 24662513): Although [this protein]/CycK kinase complex lacking T-loop phosphorylation showed some basal activity towards a CTD substrate prephosphorylated at position Ser7, its activity was significantly increased upon coexpression with the CAK from S. cerevisiae (Supplementary Fig. 9a). Mutation of T893 to E to mimic phosphorylation showed no effect on basal kinase activity. Quantitative phosphorylation of a single residue occurred upon coexpression with Cak1, as determined by ESI mass spectrometry (Supplementary Fig. 9b).

Regulated entity: CDK12
Identifier: Q9NYV4
Protein name: Cyclin-dependent kinase 12